MetaCyc pathway: ferulate degradation

3 reactions in ModelSEED biochemistry, ordered through shared intermediates.

1. rxn01571 | Ferulate:CoA ligase (AMP-forming) | ATP + CoA + Ferulate <=> PPi + AMP + Feruloyl-CoA | EC 6.2.1.12, 6.2.1.34; dG'0 -2.8 +/- 0.4 kcal/mol (eQuilibrator)
2. rxn04024 | trans-feruloyl-CoA hydro-lyase | H2O + Feruloyl-CoA <=> 4-Hydroxy-3-methoxyphenyl-beta-hydroxypropionyl-CoA | EC 4.2.1.101; dG'0 -0.6 +/- 0.4 kcal/mol (eQuilibrator)
3. rxn04025 | 3-hydroxy-3-(4-hydroxy-3-methoxyphenyl)propionyl-CoA:vanillin lyase (acetyl-CoA-forming) | 4-Hydroxy-3-methoxyphenyl-beta-hydroxypropionyl-CoA <=> Acetyl-CoA + Vanillin | EC 4.1.2.41; dG'0 0.4 +/- 0.3 kcal/mol (eQuilibrator)

Classes: Phenylpropanoid Derivative Degradation; Phenolic Compound Degradation; Secondary Metabolite Degradation; Aromatic Compound Degradation; Degradation/Utilization/Assimilation